Reaction: 5-Dehydro-4-deoxy-D-glucuronate <-> (4S)-4,6-Dihydroxy-2,5-dioxohexanoate (SABIO-RK)